TNFSF14: innate immunity interactions
Curated in InnateDB. Organism: Homo sapiens.

- Complex of 6 interactors (physical association). anti tag coimmunoprecipitation, monocyte, histiocytic lymphoma cell, PMID 12571250
- TNFRSF14 interacts with TNFSF14 (physical association). solid phase assay, PMID 11164894; affinity chromatography technology, PMID 10318773